FAM3C (Homo sapiens): relations recorded in Comparative Toxicogenomics Database
Pathway Commons computed the links between genes from records about chemicals. Many just mean that two genes share a chemical or a treatment in the cited papers.

FAM3C has its expression controlled by FGF2 [PMID 37664457]; NOG [PMID 27188386].
FAM3C is affected by (-)-epigallocatechin 3-gallate [PMID 22079256]; 1-chloro-2,4-dinitrobenzene; 2,3,7,8-tetrachlorodibenzodioxine [PMID 17101203, 26290441, 32109520]; 9-cis-retinoic acid [PMID 15982314]; N(alpha)-methyl-L-tryptophan [PMID 31054353]; all-trans-4-oxoretinoic acid [PMID 15982314]; all-trans-retinoic acid [PMID 15982314, 21934132, 33167477]; aristolochic acid A [PMID 33212167]; avobenzone [PMID 31016361]; benzo[a]pyrene [PMID 20064835, 22228805, 27901495]; bisphenol A [PMID 25181051, 26063408, 29275510, 30816183, 31601247, 32528016 and 2 more]; cisplatin [PMID 27594783]; diuron [PMID 35967413]; dorsomorphin [PMID 27188386]; irinotecan [PMID 18927307]; isotretinoin [PMID 15982314, 20436886]; ivermectin [PMID 32959892]; lead(0) [PMID 28903495]; methylmercury chloride [PMID 26272509]; methylparaben [PMID 31745603]; nickel sulfate [PMID 22714537]; paracetamol [PMID 29067470]; potassium chromate [PMID 22079256]; quercitrin [PMID 25193878]; sodium arsenite [PMID 28589171].
FAM3C is affected by thimerosal [PMID 27188386]; trichostatin A [PMID 24935251, 26272509, 27188386]; tunicamycin [PMID 22378314]; uranium atom [PMID 15672453]; urethane [PMID 28818685]; valproic acid [PMID 23179753, 23527032, 24383497, 24935251, 27188386, 28001369 and 1 more]; vorinostat [PMID 27188386].